EC 1.1.1.146: 11beta-hydroxysteroid dehydrogenase

Other names: corticosteroid 11beta-dehydrogenase
Class: Oxidoreductases (EC 1.-.-.-) > Acting on the CH-OH group of donors (EC 1.1.-.-) > With NAD(+) or NADP(+) as acceptor (EC 1.1.1.-)
Reaction catalysed:
- an 11beta-hydroxysteroid + NADP(+) = an 11-oxosteroid + NADPH + H(+)
Rhea reactions: an 11beta-hydroxysteroid + NADP(+) = an 11-oxosteroid + NADPH + H(+) (RHEA:11388)
Pathways recorded on its proteins:
- Steroid metabolism (5)

Swiss-Prot proteins (15 in 13 organisms):
- Arabidopsis thaliana (Mouse-ear cress): HSD1 (P0DKC5), HSD1 (P0DKC6)
- Arachis hypogaea (Peanut): STO-A (A7LB60), STO-B (A7LB59)
- Bos taurus (Bovine): Q8HZJ8
- Cavia porcellus (Guinea pig): HSD11B1 (Q6QLL4)
- Homo sapiens (Human): HSD11B1 (P28845)
- Mesocricetus auratus (Golden hamster): HSD11B1 (Q6R0J2)
- Mus musculus (Mouse): Hsd11b1 (P50172)
- Oryctolagus cuniculus (Rabbit): HSD11B1 (Q7M3I4)
- Ovis aries (Sheep): HSD11B1 (P51975)
- Pinus massoniana (Chinese red pine): A0A140FAN3
- Rattus norvegicus (Rat): Hsd11b1 (P16232)
- Saimiri sciureus (Common squirrel monkey): HSD11B1 (Q29608)
- Sesamum indicum (Oriental sesame) (Sesamum orientale): SOP3 (Q8LKV5)
